A compound

[Properties]
  Formula: C6H10O7
  Exact mass: 194.0427
  Mol weight: 194.14

[Reactions]
  D-Glucuronate <=> this compound (R01482, EC 5.3.1.12)
  D-Mannonate + NAD+ <=> this compound + NADH + H+ (R02454, EC 1.1.1.57)
  L-Gulonate + NAD+ <=> this compound + NADH + H+ (R10848, EC 1.1.1.380)
  D-Tagaturonate <=> this compound (R11624, EC 5.1.2.7)

[Pathways]
  Pentose and glucuronate interconversions (map00040)
  Metabolic pathways (map01100)
  Microbial metabolism in diverse environments (map01120)

[Modules]
  Glucuronate degradation, glucuronate => pyruvate + glyceraldehyde-3P (M00061)

[Classification]
  Compounds with biological roles > Carbohydrates > Monosaccharides > Sugar acids

This compound is D-Fructuronate.
KEGG compound C00905
Also called: D-Fructuronic acid

[Cross-references]
  PubChem: 4160
  ChEBI: 4126
  J-GLOBAL: J2.372.985G
